One subsystem of Genome-scale metabolic model of Staphylococcus epidermidis ATCC 12228 (BioModels MODEL2012220002), a genome-scale metabolic model of Staphylococcus epidermidis ATCC 12228: 537 reactions and 462 genes (part 2 of 4).

134. B-ketoacyl synthetase (n-C16:1)
   Acetyl-CoA + 19 H+ + 7 Malonyl-CoA + 13 NADPH → 7 CO2 + 8 CoA + 6 H2O + Hexadecenoate (n-C16:1) + 13 NADP+  (cytosol)
   Genes: (NP_763879.1 and NP_764267.1) or (NP_764232.1 and NP_764233.1) or (NP_763879.1 and NP_765252.1 and NP_863215.1)

135. B-ketoacyl synthetase (palmitate, n-C16:0), EC 2.3.1.41, 2.3.1.85
   Acetyl-CoA + 20 H+ + 7 Malonyl-CoA + 14 NADPH → 7 CO2 + 8 CoA + 6 H2O + Hexadecanoate (n-C16:0) + 14 NADP+  (cytosol)
   Genes: (NP_763879.1 and NP_764267.1) or (NP_764232.1 and NP_764233.1) or (NP_763879.1 and NP_765252.1 and NP_863215.1)

136. Citrate synthase, EC 2.3.3.1, 2.3.3.16, 2.3.3.3
   Acetyl-CoA + H2O + Oxaloacetate → Citrate + CoA + H+  (cytosol)
   Genes: NP_764926.1

137. Aconitate hydratase, EC 4.2.1.3
   Citrate ⇌ Isocitrate  (cytosol)
   Genes: NP_764587.1

138. Isocitrate dehydrogenase (NADP), EC 1.1.1.42
   Isocitrate + NADP+ ⇌ 2-Oxoglutarate + CO2 + NADPH  (cytosol)
   Genes: NP_764925.1

139. Oxoglutarate dehydrogenase (lipoamide), EC 1.2.4.2
   2-Oxoglutarate + H+ + Lipoamide ⇌ CO2 + S Succinyldihydrolipoamide  (cytosol)
   Genes: NP_764652.1

140. Oxoglutarate dehydrogenase (dihydrolipoamide S-succinyltransferase), EC 2.3.1.61
   CoA + S Succinyldihydrolipoamide → Succinyl-CoA + Dihydrolipoamide  (cytosol)
   Genes: NP_764651.1

141. Pyruvate dehydrogenase (dihydrolipoamide dehydrogenase) reversible, EC 1.8.1.-, 1.8.1.4
   NAD+ + Dihydrolipoamide → H+ + NADH + Lipoamide  (cytosol)
   Genes: NP_764349.1 or NP_764754.1

142. D-alanine transaminase, EC 2.6.1.21
   2-Oxoglutarate + D-Alanine ⇌ D-Glutamate + Pyruvate  (cytosol)
   Genes: NP_764978.1

143. UDP-N-acetylmuramoyl-L-alanyl-D-glutamate synthetase, EC 6.3.2.9
   ATP + D-Glutamate + UDP-N-acetylmuramoyl-L-alanine → ADP + H+ + Phosphate + UDP-N-acetylmuramoyl-L-alanyl-D-glutamate  (cytosol)
   Genes: NP_764413.1

144. UDP-N-acetylmuramoyl-L-alanyl-D-glutamyl-meso-2,6-diaminopimelate synthetase, EC 6.3.2.13
   Meso-2,6-Diaminoheptanedioate + ATP + UDP-N-acetylmuramoyl-L-alanyl-D-glutamate → ADP + H+ + Phosphate + UDP-N-acetylmuramoyl-L-alanyl-D-gamma-glutamyl-meso-2,6-diaminopimelate  (cytosol)
   Genes: NP_764273.1 or NP_765132.1

145. UDP-N-acetylmuramoyl-L-alanyl-D-glutamyl-meso-2,6-diaminopimeloyl-D-alanyl-D-alanine synthetase, EC 6.3.2.10
   D-Alanyl-D-alanine + ATP + UDP-N-acetylmuramoyl-L-alanyl-D-gamma-glutamyl-meso-2,6-diaminopimelate → ADP + H+ + Phosphate + UDP-N-acetylmuramoyl-L-alanyl-D-glutamyl-meso-2,6-diaminopimeloyl-D-alanyl-D-alanine  (cytosol)
   Genes: NP_765235.1

146. Phospho-N-acetylmuramoyl-pentapeptide-transferase (meso-2,6-diaminopimelate), EC 2.7.8.13
   Undecaprenyl phosphate + UDP-N-acetylmuramoyl-L-alanyl-D-glutamyl-meso-2,6-diaminopimeloyl-D-alanyl-D-alanine → Undecaprenyl-diphospho-N-acetylmuramoyl-L-alanyl-D-glutamyl-meso-2,6-diaminopimeloyl-D-alanyl-D-alanine + UMP  (cytosol)
   Genes: NP_764412.1

147. UDP-N-acetylglucosamine-N-acetylmuramyl-(pentapeptide)pyrophosphoryl-undecaprenol N-acetylglucosamine transferase, EC 2.4.1.227
   UDP-N-acetyl-D-glucosamine + Undecaprenyl-diphospho-N-acetylmuramoyl-L-alanyl-D-glutamyl-meso-2,6-diaminopimeloyl-D-alanyl-D-alanine → H+ + Undecaprenyl-diphospho-N-acetylmuramoyl-(N-acetylglucosamine)-L-ala-D-glu-meso-2,6-diaminopimeloyl-D-ala-D-ala + UDP  (cytosol)
   Genes: NP_764665.1

148. Murein polymerizing transglycosylase
   2 Undecaprenyl-diphospho-N-acetylmuramoyl-(N-acetylglucosamine)-L-ala-D-glu-meso-2,6-diaminopimeloyl-D-ala-D-ala [cytosol] + 4 H+ [cytosol] → 2 Undecaprenyl diphosphate [cytosol] + Two linked disacharide pentapeptide murein units (uncrosslinked, middle of chain) [periplasm]
   Genes: NP_764411.1 or NP_764962.1

149. Murein crosslinking transpeptidase 1B:(A2pm->A2pm) (periplasm)
   Two linked disacharide pentapeptide murein units (uncrosslinked, middle of chain) → D-Alanyl-D-alanine + Two disacharide linked murein units, pentapeptide corsslinked tripeptide (A2pm->A2pm) (middle of chain)  (periplasm)
   Genes: NP_764793.1 or NP_764962.1

150. 5'-nucleotidase (UMP), EC 3.1.3.5
   H2O + UMP → Phosphate + Uridine  (cytosol)
   Genes: NP_763940.1 or NP_764405.1 or NP_765813.1

151. Pyrimidine-nucleoside phosphorylase (uracil), EC 2.4.2.2, 2.4.2.3
   Phosphate + Uridine ⇌ Alpha-D-Ribose 1-phosphate + Uracil  (cytosol)
   Genes: NP_765290.1

152. Phosphopentomutase, EC 5.4.2.-, 5.4.2.2, 5.4.2.7
   Alpha-D-Ribose 1-phosphate ⇌ Alpha-D-Ribose 5-phosphate  (cytosol)
   Genes: NP_765289.1

153. Phosphoribosylpyrophosphate synthetase, EC 2.7.6.1
   ATP + Alpha-D-Ribose 5-phosphate ⇌ AMP + H+ + 5-Phospho-alpha-D-ribose 1-diphosphate  (cytosol)
   Genes: NP_765838.1

154. ATP phosphoribosyltransferase, EC 2.4.2.17
   ATP + 5-Phospho-alpha-D-ribose 1-diphosphate + 6 H+ → Diphosphate + 1-(5-Phosphoribosyl)-ATP  (cytosol)
   Genes: NP_763826.1

155. Phosphoribosyl-ATP pyrophosphatase, EC 3.6.1.31
   H2O + 1-(5-Phosphoribosyl)-ATP → 7 H+ + Diphosphate + 1-(5-Phosphoribosyl)-AMP  (cytosol)
   Genes: NP_763832.1

156. Phosphoribosyl-AMP cyclohydrolase, EC 3.5.4.19
   H2O + 1-(5-Phosphoribosyl)-AMP → 1-(5-Phosphoribosyl)-5-[(5-phosphoribosylamino)methylideneamino]imidazole-4-carboxamide  (cytosol)
   Genes: NP_763832.1

157. 1-(5-phosphoribosyl)-5-[(5-phosphoribosylamino)methylideneamino)imidazole-4-carboxamide isomerase, EC 5.3.1.16
   1-(5-Phosphoribosyl)-5-[(5-phosphoribosylamino)methylideneamino]imidazole-4-carboxamide → 5-[(5-phospho-1-deoxyribulos-1-ylamino)methylideneamino]-1-(5-phosphoribosyl)imidazole-4-carboxamide  (cytosol)
   Genes: NP_763830.1

158. Imidazole-glycerol-3-phosphate synthase, EC 2.4.2.-, 4.1.3.-
   L-Glutamine + 5-[(5-phospho-1-deoxyribulos-1-ylamino)methylideneamino]-1-(5-phosphoribosyl)imidazole-4-carboxamide → 5-Amino-1-(5-Phospho-D-ribosyl)imidazole-4-carboxamide + D-erythro-1-(Imidazol-4-yl)glycerol 3-phosphate + L-Glutamate + H+  (cytosol)
   Genes: NP_763829.1 and NP_763831.1

159. Imidazoleglycerol-phosphate dehydratase, EC 4.2.1.19
   D-erythro-1-(Imidazol-4-yl)glycerol 3-phosphate → H2O + 3-(Imidazol-4-yl)-2-oxopropyl phosphate  (cytosol)
   Genes: NP_763828.1

160. Histidinol-phosphate transaminase, EC 2.6.1.9
   L-Glutamate + 3-(Imidazol-4-yl)-2-oxopropyl phosphate → 2-Oxoglutarate + L-Histidinol phosphate  (cytosol)
   Genes: NP_764059.1

161. Glutamate synthase  NADH2, EC 1.4.1.14
   2-Oxoglutarate + L-Glutamine + H+ + NADH → 2 L-Glutamate + NAD+  (cytosol)
   Genes: (NP_765583.1 and NP_765866.1) or (NP_765866.1 and NP_765867.1)

162. Isoleucine transaminase, EC 2.6.1.42
   2-Oxoglutarate + L-Isoleucine ⇌ (S)-3-Methyl-2-oxopentanoate + L-Glutamate  (cytosol)
   Genes: NP_763873.1

163. 2-oxoisovalerate dehydrogenase (acylating; 3-methyl-2-oxopentanoate), EC 1.2.1.-, 1.2.1.25
   (S)-3-Methyl-2-oxopentanoate + CoA + NAD+ → CO2 + NADH + 2-Methylbutanoyl-CoA  (cytosol)
   Genes: NP_763808.1 or (NP_764751.1 and NP_764752.1 and NP_764753.1)

164. Leucine transaminase, EC 2.6.1.42, 2.6.1.6, 2.6.1.67
   2-Oxoglutarate + L-Leucine ⇌ 4-Methyl-2-oxopentanoate + L-Glutamate  (cytosol)
   Genes: NP_763873.1

165. 2-oxoisovalerate dehydrogenase (acylating; 4-methyl-2-oxopentaoate), EC 1.2.1.-, 1.2.1.25
   4-Methyl-2-oxopentanoate + CoA + NAD+ → CO2 + NADH + Isovaleryl-CoA  (cytosol)
   Genes: NP_763808.1 or (NP_764751.1 and NP_764752.1 and NP_764753.1)

166. Phenylalanine transaminase, EC 2.6.1.1, 2.6.1.5, 2.6.1.57, 2.6.1.9, 2.6.1.42, 2.6.1.58
   2-Oxoglutarate + L-Phenylalanine ⇌ L-Glutamate + Phenylpyruvate  (cytosol)
   Genes: NP_764059.1

167. Tyrosine transaminase, EC 2.6.1.1, 2.6.1.5, 2.6.1.57, 2.6.1.9
   2-Oxoglutarate + L-Tyrosine ⇌ 3-(4-Hydroxyphenyl)pyruvate + L-Glutamate  (cytosol)
   Genes: NP_764059.1

168. Valine transaminase, EC 2.6.1.42, 2.6.1.6
   3-Methyl-2-oxobutanoate + L-Glutamate → 2-Oxoglutarate + L-Valine  (cytosol)
   Genes: NP_763873.1

169. 2-oxoglutarate synthase (rev), EC 1.2.7.3
   2-Oxoglutarate + CoA + Oxidized ferredoxin → H+ + CO2 + Succinyl-CoA + Reduced ferredoxin  (cytosol)
   Genes: NP_764522.1 and NP_764523.1

170. 2-succinyl-5-enolpyruvyl-6-hydroxy-3-cyclohexene-1-carboxylate synthase, EC 2.2.1.9
   2-Oxoglutarate + H+ + Isochorismate → 2-succinyl-5-enolpyruvyl-6-hydroxy-3-cyclohexene-1-carboxylate + CO2  (cytosol)
   Genes: NP_764299.1

171. 2-succinyl-6-hydroxy-2,4-cyclohexadiene 1-carboxylate synthase, EC 4.2.99.20
   2-succinyl-5-enolpyruvyl-6-hydroxy-3-cyclohexene-1-carboxylate → 2-Succinyl-6-hydroxy-2,4-cyclohexadiene-1-carboxylate + Pyruvate  (cytosol)
   Genes: NP_764300.1

172. O-succinylbenzoate-CoA synthase, EC 4.2.1.113, 4.2.1.-
   2-Succinyl-6-hydroxy-2,4-cyclohexadiene-1-carboxylate → H2O + O-Succinylbenzoate  (cytosol)
   Genes: NP_765018.1

173. O-succinylbenzoate-CoA ligase, EC 6.2.1.26
   ATP + CoA + O-Succinylbenzoate → AMP + Diphosphate + O-Succinylbenzoyl-CoA  (cytosol)
   Genes: NP_765019.1

174. Naphthoate synthase, EC 4.1.3.36
   O-Succinylbenzoyl-CoA → CoA + 1,4-Dihydroxy-2-naphthoate  (cytosol)
   Genes: NP_764301.1

175. 1,4-dihydroxy-2-naphthoate octaprenyltransferase
   1,4-Dihydroxy-2-naphthoate + All-trans-Octaprenyl diphosphate → 2-Demethylmenaquinone 8 + CO2 + 2 H+ + Diphosphate  (cytosol)
   Genes: NP_764296.1

176. NADH dehydrogenase (demethylmenaquinone-8 & 2.8 protons), EC 1.6.5.3
   2-Demethylmenaquinone 8 [cytosol] + 3.8 H+ [cytosol] + NADH [cytosol] → 2-Demethylmenaquinol 8 [cytosol] + NAD+ [cytosol] + 2.8 H+ [extracellular space]
   Genes: NP_763952.1 and NP_764187.1 and NP_764190.1 and NP_764201.1 and NP_765654.1 and NP_765888.1

177. NADH dehydrogenase (demethylmenaquinone-8 & 0 protons)
   2-Demethylmenaquinone 8 + H+ + NADH → 2-Demethylmenaquinol 8 + NAD+  (cytosol)
   Genes: NP_763952.1 and NP_764187.1 and NP_764190.1 and NP_764201.1 and NP_765654.1 and NP_765888.1

178. 2-aceto-2-hydroxybutanoate synthase, EC 2.2.1.6
   2-Oxobutanoate + H+ + Pyruvate → (S)-2-Aceto-2-hydroxybutanoate + CO2  (cytosol)
   Genes: (NP_765210.1 and NP_765211.1) or (NP_765211.1 and NP_765699.1)

179. Ketol-acid reductoisomerase (2-Acetolactate), EC 1.1.1.86
   (S)-2-Aceto-2-hydroxybutanoate + H+ + NADPH → (R)-2,3-Dihydroxy-3-methylpentanoate + NADP+  (cytosol)
   Genes: NP_765212.1

180. Dihydroxy-acid dehydratase (2,3-dihydroxy-3-methylpentanoate), EC 4.2.1.9
   (R)-2,3-Dihydroxy-3-methylpentanoate → (S)-3-Methyl-2-oxopentanoate + H2O  (cytosol)
   Genes: NP_765209.1

181. Acetolactate synthase, EC 2.2.1.6
   H+ + 2 Pyruvate → (S)-2-Acetolactate + CO2  (cytosol)
   Genes: (NP_765210.1 and NP_765211.1) or (NP_765211.1 and NP_765699.1)

182. KARA1i, EC 1.1.1.86
   (S)-2-Acetolactate + H+ + NADPH → (R)-2,3-Dihydroxy-3-methylbutanoate + NADP+  (cytosol)
   Genes: NP_765212.1

183. Dihydroxy-acid dehydratase (2,3-dihydroxy-3-methylbutanoate), EC 4.2.1.9
   (R)-2,3-Dihydroxy-3-methylbutanoate → 3-Methyl-2-oxobutanoate + H2O  (cytosol)
   Genes: NP_765209.1

184. 2-isopropylmalate synthase, EC 2.3.3.13
   3-Methyl-2-oxobutanoate + Acetyl-CoA + H2O → 3-Carboxy-3-hydroxy-4-methylpentanoate + CoA + H+  (cytosol)
   Genes: NP_765213.1

185. 2-isopropylmalate hydratase, EC 4.2.1.33
   2-Isopropylmaleate + H2O ⇌ 3-Carboxy-3-hydroxy-4-methylpentanoate  (cytosol)
   Genes: NP_765215.1 and NP_765216.2

186. 3-methyl-2-oxobutanoate hydroxymethyltransferase, EC 2.1.2.11
   3-Methyl-2-oxobutanoate + H2O + 5,10-Methylenetetrahydrofolate → 2-Dehydropantoate + 5,6,7,8-Tetrahydrofolate  (cytosol)
   Genes: NP_765696.1

187. 2-dehydropantoate 2-reductase, EC 1.1.1.169
   2-Dehydropantoate + H+ + NADPH → NADP+ + (R)-Pantoate  (cytosol)
   Genes: NP_765564.1 or NP_765697.1

188. Pantothenate synthase, EC 6.3.2.1
   Beta-Alanine + ATP + (R)-Pantoate → AMP + H+ + (R)-Pantothenate + Diphosphate  (cytosol)
   Genes: NP_765695.1

189. Pantothenate kinase, EC 2.7.1.33
   ATP + (R)-Pantothenate → D-4'-Phosphopantothenate + ADP + H+  (cytosol)
   Genes: NP_764849.1 or NP_765283.1

190. Phosphopantothenate-cysteine ligase, EC 6.3.2.5
   D-4'-Phosphopantothenate + CTP + L-Cysteine → N-((R)-4-Phosphopantothenoyl)-L-cysteine + CMP + H+ + Diphosphate  (cytosol)
   Genes: NP_764442.1

191. Phosphopantothenoylcysteine decarboxylase, EC 4.1.1.36
   N-((R)-4-Phosphopantothenoyl)-L-cysteine + H+ → CO2 + Pantetheine 4'-phosphate  (cytosol)
   Genes: NP_764442.1

192. Pantetheine-phosphate adenylyltransferase, EC 2.7.7.3
   ATP + H+ + Pantetheine 4'-phosphate → Dephospho-CoA + Diphosphate  (cytosol)
   Genes: NP_764379.1

193. Dephospho-CoA kinase, EC 2.7.1.24
   ATP + Dephospho-CoA → ADP + CoA + H+  (cytosol)
   Genes: NP_764920.1

194. 2-dehydropantoate formaldehyde-lyase (3-methyl-2-oxobutanoate-forming), EC 2.1.2.11, 4.1.2.12
   2-Dehydropantoate ⇌ 3-Methyl-2-oxobutanoate + Formaldehyde  (cytosol)
   Genes: NP_765730.1

195. 2-oxoisovalerate dehydrogenase (acylating; 3-methyl-2-oxobutanoate), EC 1.2.1.25
   3-Methyl-2-oxobutanoate + CoA + NAD+ → CO2 + NADH + Isobutyryl-CoA  (cytosol)
   Genes: NP_763808.1 or (NP_764751.1 and NP_764752.1 and NP_764753.1)

196. Alcohol dehydrogenase (methanol), EC 1.1.1.244
   Formaldehyde + H+ + NADH → Methanol + NAD+  (cytosol)
   Genes: NP_764571.1

197. Glycine cleavage complex, EC 2.1.2.10
   5,6,7,8-Tetrahydrofolate + S Aminomethyldihydrolipoylprotein CH6NS2X → 5,10-Methylenetetrahydrofolate + Ammonium + Dihydrolipolprotein H2S2X  (cytosol)
   Genes: NP_764151.1 and NP_764777.1

198. Glycine-cleavage complex, EC 1.8.1.4
   NAD+ + Dihydrolipolprotein H2S2X → H+ + NADH + Lipoylprotein S2X  (cytosol)
   Genes: NP_764349.1 or NP_764754.1

199. Glycine-cleavage complex, EC 1.4.4.2
   Glycine + H+ + Lipoylprotein S2X → CO2 + S Aminomethyldihydrolipoylprotein CH6NS2X  (cytosol)
   Genes: NP_764775.1 and NP_764776.1

200. Glycine hydroxymethyltransferase, reversible, EC 2.1.2.1
   L-Serine + 5,6,7,8-Tetrahydrofolate ⇌ Glycine + H2O + 5,10-Methylenetetrahydrofolate  (cytosol)
   Genes: NP_765265.1

201. Glycine oxidase, EC 1.4.3.19, 1.4.3.3
   Glycine + H2O + O2 → Glyoxylate + Hydrogen peroxide + Ammonium  (cytosol)
   Genes: NP_765613.1

202. Glycolate dehydrogenase (NAD), EC 1.1.1.26, 1.1.1.29, 1.1.1.79
   Glyoxylate + H+ + NADH → Glycolate + NAD+  (cytosol)
   Genes: NP_764177.1 or NP_765101.1

203. Glycolate dehydrogenase (NADP), EC 1.1.1.79
   Glyoxylate + H+ + NADPH → Glycolate + NADP+  (cytosol)
   Genes: NP_764177.1 or NP_765101.1

204. Glycine Cleavage System, EC 1.8.1.4, 2.1.2.10, 1.4.4.2
   Glycine + NAD+ + 5,6,7,8-Tetrahydrofolate → CO2 + 5,10-Methylenetetrahydrofolate + NADH + Ammonium  (cytosol)
   Genes: NP_764777.1

205. Methylenetetrahydrofolate dehydrogenase (NADP), EC 1.5.1.5
   5,10-Methylenetetrahydrofolate + NADP+ ⇌ 5,10-Methenyltetrahydrofolate + NADPH  (cytosol)
   Genes: NP_764316.1

206. Thymidylate synthase, EC 2.1.1.45
   DUMP + 5,10-Methylenetetrahydrofolate → 7,8-Dihydrofolate + DTMP  (cytosol)
   Genes: NP_764675.1

207. DTMP kinase, EC 2.7.4.12, 2.7.4.13, 2.7.4.9
   ATP + DTMP ⇌ ADP + DTDP  (cytosol)
   Genes: NP_765856.1

208. 5'-nucleotidase (dTMP), EC 3.1.3.35, 3.1.3.5, 3.1.3.89
   DTMP + H2O → Phosphate + Thymidine  (cytosol)
   Genes: NP_763940.1 or NP_764093.1 or NP_764405.1 or NP_765813.1

209. Thymidine kinase (ATP:thymidine), EC 2.7.1.145, 2.7.1.21
   ATP + Thymidine → ADP + DTMP + H+  (cytosol)
   Genes: NP_765272.1

210. Thymidine phosphorylase, EC 2.4.2.2, 2.4.2.4
   Phosphate + Thymidine ⇌ 2-Deoxy-D-ribose 1-phosphate + Thymine  (cytosol)
   Genes: NP_765290.1

211. 5,10-methylenetetrahydrofolate reductase (NADH), EC 1.5.1.20
   H+ + 5,10-Methylenetetrahydrofolate + NADH → 5-Methyltetrahydrofolate + NAD+  (cytosol)
   Genes: NP_765936.1

212. Methionine synthase, EC 2.1.1.13
   5-Methyltetrahydrofolate + L-Homocysteine → L-Methionine + 5,6,7,8-Tetrahydrofolate  (cytosol)
   Genes: NP_765936.1 and NP_765937.1

213. Methionine adenosyltransferase, EC 2.5.1.6
   ATP + H2O + L-Methionine → S-Adenosyl-L-methionine + Phosphate + Diphosphate  (cytosol)
   Genes: NP_765013.1

214. Homocysteine S-methyltransferase, EC 2.1.1.-, 2.1.1.10
   S-Adenosyl-L-methionine + L-Homocysteine → S-Adenosyl-L-homocysteine + H+ + L-Methionine  (cytosol)
   Genes: NP_765936.1

215. 5 methyltetrahydropteroyltriglutamate homocysteine S methyltransferase, EC 2.1.1.14
   5 Methyltetrahydropteroyltri L glutamate C25H36N8O12 + L-Homocysteine ⇌ Tetrahydropteroyltri L glutamate C24H34N8O12 + L-Methionine  (cytosol)
   Genes: NP_765937.1

216. Methionyl-tRNA synthetase, EC 6.1.1.10
   TRNA(Met) + ATP + L-Methionine → AMP + L-Methionyl-tRNA (Met) + Diphosphate + 3 H+  (cytosol)
   Genes: NP_765848.1

217. Methionyl-tRNA formyltransferase, EC 2.1.2.9
   L-Methionyl-tRNA (Met) + 10-Formyltetrahydrofolate → N-Formylmethionyl-tRNA + 5,6,7,8-Tetrahydrofolate  (cytosol)
   Genes: NP_764446.1

218. Lipoate synthase
   [4Fe-4S] iron-sulfur cluster + 2 S-Adenosyl-L-methionine + H+ + NAD+ + Octanoate (protein bound) → [2Fe-2S] iron-sulfur cluster + 2 5'-Deoxyadenosine + 2 Fe2+ + Lipoate (protein bound) + 2 L-Methionine + NADH  (cytosol)
   Genes: NP_764172.1

219. Ferrochelatase, EC 4.99.1.1
   Fe2+ + Protoporphyrin → 2 H+ + Protoheme  (cytosol)
   Genes: NP_765067.1

220. ISC [2Fe-2S] Synthesis II
   FADH2 + 2 Fe2+ + 2 IscS with bound sulfur + IscU with bound [2Fe-2S] cluster → FAD + 4 H+ + 2 IscS sulfur acceptor protein + IscU with two bound [2Fe-2S] clusters  (cytosol)
   Genes: NP_764860.1 or (NP_764164.1 and NP_764860.1)

221. ISC Cysteine desulfuration
   L-Cysteine + IscS sulfur acceptor protein → L-Alanine + IscS with bound sulfur  (cytosol)
   Genes: NP_764860.1

222. L-alanine dehydrogenase, EC 1.4.1.1
   L-Alanine + H2O + NAD+ → H+ + NADH + Ammonium + Pyruvate  (cytosol)
   Genes: NP_764939.1

223. Dihydrodipicolinate synthase
   L-Aspartate 4-semialdehyde + Pyruvate → 2,3-Dihydrodipicolinate + H+ + 2 H2O  (cytosol)
   Genes: NP_764630.1

224. Dihydrodipicolinate reductase (NADPH), EC 1.3.1.26
   2,3-Dihydrodipicolinate + H+ + NADPH → NADP+ + 2,3,4,5-Tetrahydrodipicolinate  (cytosol)
   Genes: NP_764631.1

225. D-lactate dehydrogenase, EC 1.1.1.28
   H+ + NADH + Pyruvate → D-Lactate + NAD+  (cytosol)
   Genes: NP_765629.1 or NP_765676.1

226. Lactate racemase, EC 5.1.2.1
   L-Lactate ⇌ D-Lactate  (cytosol)
   Genes: NP_763929.1

227. L-lactate dehydrogenase, EC 1.1.1.27
   L-Lactate + NAD+ ⇌ H+ + NADH + Pyruvate  (cytosol)
   Genes: NP_765700.1

228. Pyruvate dehydrogenase, EC 1.2.1.-, 1.2.1.51, 1.2.4.1, 1.8.1.4, 2.3.1.12
   CoA + NAD+ + Pyruvate → Acetyl-CoA + CO2 + NADH  (cytosol)
   Genes: (NP_763632.1 and NP_764346.1) or (NP_764347.1 and NP_764348.1 and NP_764349.1)

229. Glucosamine-1-phosphate N-acetyltransferase, EC 2.3.1.157, 2.3.1.4
   Acetyl-CoA + D-Glucosamine 1-phosphate → N-Acetyl-D-glucosamine 1-phosphate + CoA + H+  (cytosol)
   Genes: NP_765839.1

230. UDP-N-acetylglucosamine diphosphorylase, EC 2.7.7.23
   N-Acetyl-D-glucosamine 1-phosphate + H+ + UTP → Diphosphate + UDP-N-acetyl-D-glucosamine  (cytosol)
   Genes: NP_765316.1 or NP_765839.1

231. UDP-N-acetylglucosamine 1-carboxyvinyltransferase, EC 2.5.1.7
   Phosphoenolpyruvate + UDP-N-acetyl-D-glucosamine → Phosphate + UDP-N-acetyl-3-O-(1-carboxyvinyl)-D-glucosamine  (cytosol)
   Genes: NP_765253.1 or NP_765277.1

232. UDP-N-acetylenolpyruvoylglucosamine reductase, EC 1.3.1.98
   H+ + NADPH + UDP-N-acetyl-3-O-(1-carboxyvinyl)-D-glucosamine → NADP+ + UDP-N-acetylmuramate  (cytosol)
   Genes: NP_764075.1

233. UDP-N-acetylmuramoyl-L-alanine synthetase, EC 6.3.2.8
   L-Alanine + ATP + UDP-N-acetylmuramate → ADP + H+ + Phosphate + UDP-N-acetylmuramoyl-L-alanine  (cytosol)
   Genes: NP_764968.1

234. UDP-N-acetylglucosamine-N-acetylmuramyl-(pentapeptide)pyrophosphoryl-undecaprenol N-acetylglucosamine transferase, EC 2.4.1.227
   Undecaprenyl-diphospho-N-acetylmuramoyl-L-alanyl-gamma-D-glutamyl-L-lysyl-D-alanyl-D-alanine + UDP-N-acetyl-D-glucosamine → Undecaprenyl-diphospho-N-acetylmuramoyl-(N-acetylglucosamine)-L-alanyl-gamma-D-glutamyl-L-lysyl-D-alanyl-D-alanine + H+ + UDP  (cytosol)
   Genes: NP_764665.1

235. UDP N acetylglucosamine N acetylmuramyl pentapeptide pyrophosphoryl undecaprenol N acetylglucosamine transferase, EC 2.4.1.227
   UDP-N-acetyl-D-glucosamine + Undecaprenyl-diphospho-N-acetylmuramoyl-L-alanyl-D-glutamyl-L-lysyl-D-alanyl-D-alanine → Undecaprenyl-diphospho-N-acetylmuramoyl-(N-acetylglucosamine)-L-alanyl-D-glutamyl-L-lysyl-D-alanyl-D-alanine + H+ + UDP  (cytosol)
   Genes: NP_764665.1

236. UDP N acetylglucosamine diphosphorylase, EC 2.7.7.23
   N-Acetyl-D-glucosamine 1-phosphate + H+ + UTP → UDP-N-acetyl-D-galactosamine + Diphosphate  (cytosol)
   Genes: NP_765839.1

237. Homoserine O trans acetylase, EC 2.3.1.31
   Acetyl-CoA + L-Homoserine ⇌ CoA + O Acetyl L homoserine  (cytosol)
   Genes: NP_763566.1

238. Phosphotransacetylase, EC 2.3.1.8
   Acetyl-CoA + Phosphate ⇌ Acetyl phosphate + CoA  (cytosol)
   Genes: NP_763914.1

239. Acetate kinase, EC 2.7.2.1, 2.7.2.15
   Acetate + ATP ⇌ Acetyl phosphate + ADP  (cytosol)
   Genes: NP_764942.1

240. Acylphosphatase (2), EC 3.6.1.7
   Acetyl phosphate + H2O → Acetate + H+ + Phosphate  (cytosol)
   Genes: NP_764642.1

241. Acetyl-CoA synthetase, EC 6.2.1.1
   Acetate + ATP + CoA → Acetyl-CoA + AMP + Diphosphate  (cytosol)
   Genes: NP_765716.1

242. Putrescine acetyltransferase, EC 2.3.1.57
   Acetyl-CoA + Putrescine → N Acetylputrescine + CoA + H+  (cytosol)
   Genes: NP_763581.1 or NP_763601.1

243. Spermidine acetyltransferase, EC 2.3.1.57
   Acetyl-CoA + Spermidine → N1-Acetylspermidine + CoA + H+  (cytosol)
   Genes: NP_763581.1 or NP_763601.1

244. Spermidine acetyltransferase (N8), EC 2.3.1.57, 2.6.1.29
   Acetyl-CoA + Spermidine → N8-Acetylspermidine + CoA + H+  (cytosol)
   Genes: NP_765858.1

245. Pyruvate formate lyase, EC 2.3.1.54
   CoA + Pyruvate → Acetyl-CoA + Formate  (cytosol)
   Genes: NP_763769.1 or NP_763770.1

246. Pyruvate oxidase
   H2O + Pyruvate + Ubiquinone-8 → Acetate + CO2 + Ubiquinol-8  (cytosol)
   Genes: NP_765658.1

247. Pyruvate Oxidase (2)
   H+ + H2O + 1.5 O2 + Phosphate + Pyruvate → Acetyl phosphate + CO2 + 2 Hydrogen peroxide  (cytosol)
   Genes: NP_765658.1

248. Pyruvate,phosphate dikinase., EC 2.7.9.1
   ATP + Phosphate + Pyruvate → AMP + H+ + Phosphoenolpyruvate + Diphosphate  (cytosol)
   Genes: NP_765715.1

249. Dihydroxyacetone phosphotransferase, EC 2.7.1.121
   Dihydroxyacetone + Phosphoenolpyruvate → Dihydroxyacetone phosphate + Pyruvate  (cytosol)
   Genes: NP_763792.1 or (NP_763792.1 and NP_763793.1)

250. Enolase, EC 4.2.1.11
   D-Glycerate 2-phosphate ⇌ H2O + Phosphoenolpyruvate  (cytosol)
   Genes: NP_764116.1

251. D-fructose transport via PEP:Pyr PTS
   Phosphoenolpyruvate [cytosol] + D-Fructose [extracellular space] → D-Fructose 1-phosphate [cytosol] + Pyruvate [cytosol]
   Genes: NP_764027.1 or (NP_764336.1 and NP_764337.1)

252. Fructose-1-phosphate kinase, EC 2.7.1.56
   ATP + D-Fructose 1-phosphate → ADP + D-Fructose 1,6-bisphosphate + H+  (cytosol)
   Genes: NP_764026.1

253. Fructose-bisphosphatase, EC 3.1.3.11
   D-Fructose 1,6-bisphosphate + H2O → D-Fructose 6-phosphate + Phosphate  (cytosol)
   Genes: NP_765618.1

254. D-glucose transport via PEP:Pyr PTS
   Phosphoenolpyruvate [cytosol] + D-Glucose [extracellular space] → D-Glucose 6-phosphate [cytosol] + Pyruvate [cytosol]
   Genes: (NP_764336.1 and NP_764337.1) or (NP_764670.1 and NP_765657.1)

255. Glucose 6-phosphate dehydrogenase, EC 1.1.1.363, 1.1.1.49
   D-Glucose 6-phosphate + NADP+ ⇌ 6-phospho-D-glucono-1,5-lactone + H+ + NADPH  (cytosol)
   Genes: NP_764743.1

256. 6-phosphogluconolactonase, EC 3.1.1.31
   6-phospho-D-glucono-1,5-lactone + H2O → 6-Phospho-D-gluconate + H+  (cytosol)
   Genes: NP_765159.1

257. Phosphoglucomutase, EC 5.4.2.2, 5.4.2.5, 5.4.2.8
   D-Glucose 1-phosphate ⇌ D-Glucose 6-phosphate  (cytosol)
   Genes: NP_765307.1

258. Lactose transport via PEP:Pyr PTS
   Phosphoenolpyruvate [cytosol] + Lactose [extracellular space] → Pyruvate [cytosol] + Lactose-6-phosphate [cytosol]
   Genes: NP_765337.1 and NP_765338.1

259. 6-phospho-beta-galactosidase
   H2O + Lactose-6-phosphate → D-Galactose 6-phosphate + D-Glucose  (cytosol)
   Genes: NP_765336.1

260. Galactose-6-phosphate isomerase
   D-Galactose 6-phosphate ⇌ D-Tagatose 6-phosphate  (cytosol)
   Genes: NP_765341.1 and NP_765342.1

261. Galactitol-1-phosphate dehydrogenase, EC 1.1.1.251
   Galactitol 1-phosphate + NAD+ ⇌ H+ + NADH + D-Tagatose 6-phosphate  (cytosol)
   Genes: NP_765653.1

262. Phosphofructokinase, EC 2.7.1.11, 2.7.1.144, 2.7.1.56
   ATP + D-Tagatose 6-phosphate → ADP + H+ + D-Tagatose 1,6-biphosphate  (cytosol)
   Genes: NP_765340.1

Subsystem: sep01100